Dissimilatory Sulfate Reduction

ModelSEED biochemistry holds 8 reactions in this class.

Broader classes: Anaerobic Respiration; ; Sulfur Compound Metabolism; Inorganic Nutrient Metabolism; Generation of Precursor Metabolite and Energy; Degradation/Utilization/Assimilation

Pathways whose reactions all fall in this class (3):
- dissimilatory sulfate reduction I (to hydrogen sufide)) (4 reactions)
- dissimilatory sulfate reduction II (to thiosulfate) (6 reactions)
- sulfite oxidation III (2 reactions)